nucleotide diphosphatase
Rhea reaction RHEA:28534 (part 2 of 2)

Enzyme classification: EC 3.6.1.9, nucleotide diphosphatase
Equation: dTTP + H2O = dTMP + diphosphate + H(+)
Left side:
- dTTP [dTTP(4−)]: CHEBI:37568; formula C10H13N2O14P3, charge -4; SMILES Cc1cn([C@H]2C[C@H](O)[C@@H](COP(=O)([O-])OP(=O)([O-])OP(=O)([O-])[O-])O2)c(=O)[nH]c1=O
- H2O [water]: CHEBI:15377; formula H2O, charge 0; SMILES O
Right side:
- dTMP [dTMP(2−)]: CHEBI:63528; formula C10H13N2O8P, charge -2; SMILES Cc1cn([C@H]2C[C@H](O)[C@@H](COP(=O)([O-])[O-])O2)c(=O)[nH]c1=O
- diphosphate [diphosphate(3−)]: CHEBI:33019; formula HO7P2, charge -3; SMILES O=P([O-])([O-])OP(=O)([O-])O
- H(+) [hydron]: CHEBI:15378; formula H, charge 1; SMILES [H+]
Reaction SMILES (left to right): CC1=CN([C@H]2C[C@H](O)[C@@H](COP(=O)([O-])OP(=O)([O-])OP(=O)([O-])[O-])O2)C(=O)NC1=O.[H]O[H]>>CC1=CN([C@H]2C[C@H](O)[C@@H](COP(=O)([O-])[O-])O2)C(=O)NC1=O.O=P([O-])([O-])OP(=O)([O-])O.[H+]
Status: approved, chemically balanced.
Gene Ontology function: GO:0036218 dTTP diphosphatase activity
Cross-references: EcoCyc RXN0-5107; MetaCyc RXN0-5107
Specific form of: a 2'-deoxyribonucleoside 5'-triphosphate + H2O = a 2'-deoxyribonucleoside 5'-phosphate + diphosphate + H(+) (RHEA:44644)

- Gluconobacter oxydans (strain 621H) (Gluconobacter suboxydans): GOX1003, dTTP/UTP pyrophosphatase (Q5FS71; by sequence model)
- Granulibacter bethesdensis (strain ATCC BAA-1260 / CGDNIH1): GbCGDNIH1_1029, dTTP/UTP pyrophosphatase (Q0BTC5; by sequence model)
- Hahella chejuensis (strain KCTC 2396): HCH_05331, dTTP/UTP pyrophosphatase (Q2SBH1; by sequence model)
- Halalkalibacterium halodurans (strain ATCC BAA-125 / DSM 18197 / FERM 7344 / JCM 9153 / C-125) (Bacillus halodurans): maf, dTTP/UTP pyrophosphatase (Q9K8H3; by sequence model)
- Hydrogenovibrio crunogenus (strain DSM 25203 / XCL-2) (Thiomicrospira crunogena): Tcr_1507, dTTP/UTP pyrophosphatase (Q31FH4; by sequence model)
- Hyphomonas neptunium (strain ATCC 15444): HNE_1355, dTTP/UTP pyrophosphatase (Q0C2H1; by sequence model)
- Idiomarina loihiensis (strain ATCC BAA-735 / DSM 15497 / L2-TR): IL0384, dTTP/UTP pyrophosphatase (Q5QWE2; by sequence model)
- Klebsiella pneumoniae subsp. pneumoniae (strain ATCC 700721 / MGH 78578): nudI, Nucleoside triphosphatase NudI (A6TBV3; by sequence model)
- Klebsiella variicola (strain 342) (Klebsiella pneumoniae): nudI, Nucleoside triphosphatase NudI (B5XNX5; by sequence model)
- Koribacter versatilis (strain Ellin345): Acid345_0240, dTTP/UTP pyrophosphatase (Q1IV55; by sequence model)
- Lachnoclostridium phytofermentans (strain ATCC 700394 / DSM 18823 / ISDg) (Clostridium phytofermentans): Cphy_1933, dTTP/UTP pyrophosphatase (A9KHL6; by sequence model)
- Lacticaseibacillus casei (strain BL23) (Lactobacillus casei): LCABL_24150, dTTP/UTP pyrophosphatase (B3W9W2; by sequence model)
- Lacticaseibacillus paracasei (strain ATCC 334 / BCRC 17002 / CCUG 31169 / CIP 107868 / KCTC 3260 / NRRL B-441) (Lactobacillus paracasei): LSEI_2233, dTTP/UTP pyrophosphatase (Q035Z4; by sequence model)
- Latilactobacillus sakei subsp. sakei (strain 23K) (Lactobacillus sakei subsp. sakei): LCA_0364, dTTP/UTP pyrophosphatase (Q38YR2; by sequence model)
- Lawsonia intracellularis (strain PHE/MN1-00): LI0702, dTTP/UTP pyrophosphatase (Q1MQH1; by sequence model)
- Leptospira biflexa serovar Patoc (strain Patoc 1 / ATCC 23582 / Paris): LEPBI_I0014, dTTP/UTP pyrophosphatase (B0SK44; by sequence model)
- Leptospira biflexa serovar Patoc (strain Patoc 1 / Ames): LBF_0016, dTTP/UTP pyrophosphatase (B0S919; by sequence model)
- Leptospira borgpetersenii serovar Hardjo-bovis (strain JB197): LBJ_3012, dTTP/UTP pyrophosphatase (Q04NX0; by sequence model)
- Leptospira borgpetersenii serovar Hardjo-bovis (strain L550): LBL_2976, dTTP/UTP pyrophosphatase (Q04XA6; by sequence model)
- Leptospira interrogans serogroup Icterohaemorrhagiae serovar Lai (strain 56601): LA_0017, dTTP/UTP pyrophosphatase (Q8FA20; by sequence model)
- Leptospira interrogans serogroup Icterohaemorrhagiae serovar copenhageni (strain Fiocruz L1-130): LIC_10016, dTTP/UTP pyrophosphatase (Q72WC1; by sequence model)
- Maricaulis maris (strain MCS10) (Caulobacter maris): Mmar10_1131, dTTP/UTP pyrophosphatase (Q0AQL3; by sequence model)
- Mesorhizobium japonicum (strain LMG 29417 / CECT 9101 / MAFF 303099) (Mesorhizobium loti (strain MAFF 303099)): mll6452, dTTP/UTP pyrophosphatase (Q989F1; by sequence model)
- Methanococcoides burtonii (strain DSM 6242 / NBRC 107633 / OCM 468 / ACE-M): Mbur_2269, dTTP/UTP pyrophosphatase (Q12TU6; by sequence model)
- Methanosarcina acetivorans (strain ATCC 35395 / DSM 2834 / JCM 12185 / C2A): MA_0748, dTTP/UTP pyrophosphatase (Q8TSP7; by sequence model)
- Methanosarcina barkeri (strain Fusaro / DSM 804): Mbar_A1652, dTTP/UTP pyrophosphatase (Q46BZ6; by sequence model)
- Methanosarcina mazei (strain ATCC BAA-159 / DSM 3647 / Goe1 / Go1 / JCM 11833 / OCM 88) (Methanosarcina frisia): MM_1910, dTTP/UTP pyrophosphatase (Q8PVQ2; by sequence model)
- Methylobacillus flagellatus (strain ATCC 51484 / DSM 6875 / VKM B-1610 / KT): Mfla_2113, dTTP/UTP pyrophosphatase (Q1GZF7; by sequence model)
- Methylococcus capsulatus (strain ATCC 33009 / NCIMB 11132 / Bath): MCA0378, dTTP/UTP pyrophosphatase (Q60BT7; by sequence model)
- Moorella thermoacetica (strain ATCC 39073 / JCM 9320): Moth_0535, dTTP/UTP pyrophosphatase (Q2RL24; by sequence model)
- Myxococcus xanthus (strain DK1622): MXAN_2642, dTTP/UTP pyrophosphatase (Q1D912; by sequence model)
- Neisseria gonorrhoeae (strain ATCC 700825 / FA 1090): NGO_0180, dTTP/UTP pyrophosphatase (Q5FA52; by sequence model)
- Neisseria meningitidis serogroup A / serotype 4A (strain DSM 15465 / Z2491): NMA0802, dTTP/UTP pyrophosphatase (Q9JVK3; by sequence model)
- Neisseria meningitidis serogroup B (strain ATCC BAA-335 / MC58): NMB0598, dTTP/UTP pyrophosphatase (Q9K0J8; by sequence model)
- Nitratidesulfovibrio vulgaris (strain ATCC 29579 / DSM 644 / CCUG 34227 / NCIMB 8303 / VKM B-1760 / Hildenborough) (Desulfovibrio vulgaris): DVU_0527, dTTP/UTP pyrophosphatase (Q72EP2; by sequence model)
- Nitrobacter hamburgensis (strain DSM 10229 / NCIMB 13809 / X14): Nham_0292, dTTP/UTP pyrophosphatase (Q1QRF9; by sequence model)
- Nitrobacter winogradskyi (strain ATCC 25391 / DSM 10237 / CIP 104748 / NCIMB 11846 / Nb-255): Nwi_0277, dTTP/UTP pyrophosphatase (Q3SVZ7; by sequence model)
- Nitrosococcus oceani (strain ATCC 19707 / BCRC 17464 / JCM 30415 / NCIMB 11848 / C-107): Noc_2658, dTTP/UTP pyrophosphatase (Q3J7T5; by sequence model)
- Nitrosomonas europaea (strain ATCC 19718 / CIP 103999 / KCTC 2705 / NBRC 14298): NE0356, dTTP/UTP pyrophosphatase (Q82XC7; by sequence model)
- Nitrosospira multiformis (strain ATCC 25196 / NCIMB 11849 / C 71): Nmul_A0363, dTTP/UTP pyrophosphatase (Q2YC50; by sequence model)
- Novosphingobium aromaticivorans (strain ATCC 700278 / DSM 12444 / CCUG 56034 / CIP 105152 / NBRC 16084 / F199): Saro_1057, dTTP/UTP pyrophosphatase (Q2G9H1; by sequence model)
- Oleidesulfovibrio alaskensis (strain ATCC BAA-1058 / DSM 17464 / G20) (Desulfovibrio alaskensis): Dde_0640, dTTP/UTP pyrophosphatase (Q315F5; by sequence model)
- Parabacteroides distasonis (strain ATCC 8503 / DSM 20701 / CIP 104284 / JCM 5825 / NCTC 11152): BDI_0169, dTTP/UTP pyrophosphatase (A6L8E5; by sequence model)
- Paraburkholderia xenovorans (strain LB400): Bxeno_A1178, dTTP/UTP pyrophosphatase (Q142M3; by sequence model)
- Paramagnetospirillum magneticum (strain ATCC 700264 / AMB-1) (Magnetospirillum magneticum): amb3338, dTTP/UTP pyrophosphatase (Q2W1Y3; by sequence model)
- Pasteurella multocida (strain Pm70): PM1268, dTTP/UTP pyrophosphatase (Q9CLG6; by sequence model)
- Pectobacterium atrosepticum (strain SCRI 1043 / ATCC BAA-672) (Erwinia carotovora subsp. atroseptica): ECA0270, dTTP/UTP pyrophosphatase (Q6DAI3; by sequence model)
- Pelodictyon phaeoclathratiforme (strain DSM 5477 / BU-1): Ppha_1527, dTTP/UTP pyrophosphatase (B4SA80; by sequence model)
- Pelotomaculum thermopropionicum (strain DSM 13744 / JCM 10971 / SI): PTH_0815, dTTP/UTP pyrophosphatase (A5D426; by sequence model)
- Phocaeicola vulgatus (strain ATCC 8482 / DSM 1447 / JCM 5826 / CCUG 4940 / NBRC 14291 / NCTC 11154) (Bacteroides vulgatus): BVU_2498, dTTP/UTP pyrophosphatase (A6L391; by sequence model)
- Photobacterium profundum (strain SS9): PBPRA3267, dTTP/UTP pyrophosphatase (Q6LMA4; by sequence model)
- Photorhabdus laumondii subsp. laumondii (strain DSM 15139 / CIP 105565 / TT01) (Photorhabdus luminescens subsp. laumondii): plu4068, dTTP/UTP pyrophosphatase (Q7N035; by sequence model)
- Polaromonas sp. (strain JS666 / ATCC BAA-500): Bpro_1974, dTTP/UTP pyrophosphatase (Q12C38; by sequence model)
- Porphyromonas gingivalis (strain ATCC 33277 / DSM 20709 / CIP 103683 / JCM 12257 / NCTC 11834 / 2561): PGN_0695, dTTP/UTP pyrophosphatase (B2RIL9; by sequence model)
- Porphyromonas gingivalis (strain ATCC BAA-308 / W83): maf, dTTP/UTP pyrophosphatase (Q7MWG0; by sequence model)
- Protochlamydia amoebophila (strain UWE25): pc0610, dTTP/UTP pyrophosphatase (Q6MDL5; by sequence model)
- Pseudoalteromonas atlantica (strain T6c / ATCC BAA-1087): Patl_0186, dTTP/UTP pyrophosphatase (Q15ZH0; by sequence model)
- Pseudoalteromonas translucida (strain TAC 125): PSHAa2679, dTTP/UTP pyrophosphatase (Q3IFH5; by sequence model)
- Pseudomonas aeruginosa (strain ATCC 15692 / DSM 22644 / CIP 104116 / JCM 14847 / LMG 12228 / 1C / PRS 101 / PAO1): PA4478, dTTP/UTP pyrophosphatase (Q9HVU3; by sequence model)
- Pseudomonas fluorescens (strain ATCC BAA-477 / NRRL B-23932 / Pf-5): PFL_0899, dTTP/UTP pyrophosphatase (Q4KIA3; by sequence model)
- Pseudomonas fluorescens (strain Pf0-1): Pfl01_0841, dTTP/UTP pyrophosphatase (Q3KI22; by sequence model)
- Pseudomonas putida (strain ATCC 47054 / DSM 6125 / CFBP 8728 / NCIMB 11950 / KT2440): maf-1, dTTP/UTP pyrophosphatase (Q88PB4; by sequence model)
- Pseudomonas savastanoi pv. phaseolicola (strain 1448A / Race 6) (Pseudomonas syringae pv. phaseolicola (strain 1448A / Race 6)): PSPPH_4169, dTTP/UTP pyrophosphatase (Q48E97; by sequence model)
- Pseudomonas syringae pv. syringae (strain B728a): Psyr_4160, dTTP/UTP pyrophosphatase (Q4ZNT2; by sequence model)
- Pseudomonas syringae pv. tomato (strain ATCC BAA-871 / DC3000): maf-2, dTTP/UTP pyrophosphatase (Q87WS4; by sequence model)
- Psychrobacter arcticus (strain DSM 17307 / VKM B-2377 / 273-4): Psyc_0486, dTTP/UTP pyrophosphatase (Q4FUF9; by sequence model)
- Psychrobacter cryohalolentis (strain ATCC BAA-1226 / DSM 17306 / VKM B-2378 / K5): Pcryo_0481, dTTP/UTP pyrophosphatase (Q1QDI9; by sequence model)
- Pyrococcus abyssi (strain GE5 / Orsay): PYRAB17160, dTTP/UTP pyrophosphatase (Q9UXZ1; by sequence model)
- Pyrococcus furiosus (strain ATCC 43587 / DSM 3638 / JCM 8422 / Vc1): PF0216, dTTP/UTP pyrophosphatase (Q8U476; by sequence model)
- Pyrococcus horikoshii (strain ATCC 700860 / DSM 12428 / JCM 9974 / NBRC 100139 / OT-3): PH1941, dTTP/UTP pyrophosphatase (O59604; by sequence model)
- Ralstonia nicotianae (strain ATCC BAA-1114 / GMI1000) (Ralstonia solanacearum): RSc2196, dTTP/UTP pyrophosphatase (P58634; by sequence model)
- Rhizobium etli (strain ATCC 51251 / DSM 11541 / JCM 21823 / NBRC 15573 / CFN 42): RHE_CH00585, dTTP/UTP pyrophosphatase (Q2KCN4; by sequence model)
- Rhizobium johnstonii (strain DSM 114642 / LMG 32736 / 3841) (Rhizobium leguminosarum bv. viciae): RL0617, dTTP/UTP pyrophosphatase (Q1MLP2; by sequence model)
- Rhizobium meliloti (strain 1021) (Ensifer meliloti) (Sinorhizobium meliloti): R00615, dTTP/UTP pyrophosphatase (Q92S22; by sequence model)
- Rhodopirellula baltica (strain DSM 10527 / NCIMB 13988 / SH1): RB1703, dTTP/UTP pyrophosphatase (Q7UWY8; by sequence model)
- Rhodopseudomonas palustris (strain ATCC BAA-98 / CGA009): RPA4527, dTTP/UTP pyrophosphatase (Q6N181; by sequence model)
- Rhodopseudomonas palustris (strain BisB18): RPC_4414, dTTP/UTP pyrophosphatase (Q20Y49; by sequence model)
- Rhodopseudomonas palustris (strain BisB5): RPD_4276, dTTP/UTP pyrophosphatase (Q130J6; by sequence model)
- Rhodopseudomonas palustris (strain HaA2): RPB_4346, dTTP/UTP pyrophosphatase (Q2IRX7; by sequence model)
- Rhodospirillum rubrum (strain ATCC 11170 / ATH 1.1.1 / DSM 467 / LMG 4362 / NCIMB 8255 / S1): Rru_A2768, dTTP/UTP pyrophosphatase (Q2RQN0; by sequence model)
- Roseobacter denitrificans (strain ATCC 33942 / OCh 114) (Erythrobacter sp. (strain OCh 114)) (Roseobacter denitrificans): RD1_1686, dTTP/UTP pyrophosphatase (Q169N3; by sequence model)
- Rubrobacter xylanophilus (strain DSM 9941 / JCM 11954 / NBRC 16129 / PRD-1): Rxyl_1531, dTTP/UTP pyrophosphatase (Q1AVT5; by sequence model)
- Ruegeria pomeroyi (strain ATCC 700808 / DSM 15171 / DSS-3) (Silicibacter pomeroyi): SPOA0078, dTTP/UTP pyrophosphatase (Q5LLE9; by sequence model)
- Ruegeria sp. (strain TM1040) (Silicibacter sp.): TM1040_3556, dTTP/UTP pyrophosphatase (Q1GLE1; by sequence model)
- Ruminiclostridium cellulolyticum (strain ATCC 35319 / DSM 5812 / JCM 6584 / H10) (Clostridium cellulolyticum): Ccel_2565, dTTP/UTP pyrophosphatase (B8I6Q1; by sequence model)
- Saccharophagus degradans (strain 2-40 / ATCC 43961 / DSM 17024): Sde_3189, dTTP/UTP pyrophosphatase (Q21FT3; by sequence model)
- Salinibacter ruber (strain DSM 13855 / M31): SRU_0763, dTTP/UTP pyrophosphatase (Q2S4I1; by sequence model)
- Salmonella agona (strain SL483): nudI, Nucleoside triphosphatase NudI (B5EZH4; by sequence model)
- Salmonella arizonae (strain ATCC BAA-731 / CDC346-86 / RSK2980): nudI, Nucleoside triphosphatase NudI (A9MJC8; by sequence model)
- Salmonella choleraesuis (strain SC-B67): yceF2, dTTP/UTP pyrophosphatase (Q57J97; by sequence model); nudI, Nucleoside triphosphatase NudI (Q57M59; by sequence model)
- Salmonella dublin (strain CT_02021853): nudI, Nucleoside triphosphatase NudI (B5FNT5; by sequence model)
- Salmonella enteritidis PT4 (strain P125109): nudI, Nucleoside triphosphatase NudI (B5R268; by sequence model)
- Salmonella gallinarum (strain 287/91 / NCTC 13346): nudI, Nucleoside triphosphatase NudI (B5RCC0; by sequence model)
- Salmonella heidelberg (strain SL476): nudI, Nucleoside triphosphatase NudI (B4TBG2; by sequence model)
- Salmonella newport (strain SL254): nudI, Nucleoside triphosphatase NudI (B4SYW7; by sequence model)
- Salmonella paratyphi A (strain AKU_12601): nudI, Nucleoside triphosphatase NudI (B5BCQ0; by sequence model)
- Salmonella paratyphi A (strain ATCC 9150 / SARB42): nudI, Nucleoside triphosphatase NudI (Q5PC77; by sequence model); yceF2, dTTP/UTP pyrophosphatase (Q5PJV0; by sequence model)
- Salmonella paratyphi B (strain ATCC BAA-1250 / SPB7): nudI, Nucleoside triphosphatase NudI (A9N5B7; by sequence model)
- Salmonella paratyphi C (strain RKS4594): nudI, Nucleoside triphosphatase NudI (C0Q073; by sequence model)
- Salmonella schwarzengrund (strain CVM19633): nudI, Nucleoside triphosphatase NudI (B4TPH8; by sequence model)
- Salmonella typhi: yhdE, dTTP/UTP pyrophosphatase (P58631; by sequence model); nudI, Nucleoside triphosphatase NudI (Q8Z544; by sequence model)
- Salmonella typhimurium (strain LT2 / SGSC1412 / ATCC 700720): yhdE, dTTP/UTP pyrophosphatase (P58630; by sequence model); nudI, Nucleoside triphosphatase NudI (Q8ZNF5; by sequence model)
- Schizosaccharomyces pombe (strain 972 / ATCC 24843) (Fission yeast): SPAC3G6.03c, dTTP/UTP pyrophosphatase (O14141; by similarity)
- Shewanella denitrificans (strain OS217 / ATCC BAA-1090 / DSM 15013): Sden_3331, dTTP/UTP pyrophosphatase (Q12IW9; by sequence model)
- Shewanella frigidimarina (strain NCIMB 400): Sfri_3735, dTTP/UTP pyrophosphatase (Q07WQ2; by sequence model)
- Shewanella oneidensis (strain ATCC 700550 / JCM 31522 / CIP 106686 / LMG 19005 / NCIMB 14063 / MR-1): SO_4095, dTTP/UTP pyrophosphatase (Q8EA14; by sequence model)
- Shewanella sp. (strain MR-4): Shewmr4_3469, dTTP/UTP pyrophosphatase (Q0HEI2; by sequence model)
- Shewanella sp. (strain MR-7): Shewmr7_0482, dTTP/UTP pyrophosphatase (Q0HZH0; by sequence model)
- Shigella boydii serotype 4 (strain Sb227): yceF2, dTTP/UTP pyrophosphatase (Q31WB6; by sequence model)
- Shigella dysenteriae serotype 1 (strain Sd197): yceF, dTTP/UTP pyrophosphatase (Q32B92; by sequence model)
- Shigella flexneri: nudI, Nucleoside triphosphatase NudI (Q83KB9; by sequence model)
- Shigella flexneri serotype 5b (strain 8401): nudI, Nucleoside triphosphatase NudI (Q0T2N2; by sequence model)
- Shigella sonnei (strain Ss046): yceF2, dTTP/UTP pyrophosphatase (Q3YX01; by sequence model); nudI, Nucleoside triphosphatase NudI (Q3YZV5; by sequence model)
- Shouchella clausii (strain KSM-K16) (Alkalihalobacillus clausii): maf, dTTP/UTP pyrophosphatase (Q5WEQ9; by sequence model)
- Sphingopyxis alaskensis (strain DSM 13593 / LMG 18877 / RB2256) (Sphingomonas alaskensis): Sala_1915, dTTP/UTP pyrophosphatase (Q1GRU5; by sequence model)
- Staphylothermus marinus (strain ATCC 43588 / DSM 3639 / JCM 9404 / F1): Smar_0734, dTTP/UTP pyrophosphatase (A3DMH6; by sequence model)
- Symbiobacterium thermophilum (strain DSM 24528 / JCM 14929 / IAM 14863 / T): STH370, dTTP/UTP pyrophosphatase (Q67SI8; by sequence model)
- Syntrophomonas wolfei subsp. wolfei (strain DSM 2245B / Goettingen): Swol_1643, dTTP/UTP pyrophosphatase (Q0AWG2; by sequence model)
- Syntrophotalea carbinolica (strain DSM 2380 / NBRC 103641 / GraBd1) (Pelobacter carbinolicus): Pcar_0404, dTTP/UTP pyrophosphatase (Q3A7I0; by sequence model)
- Syntrophus aciditrophicus (strain SB): SYNAS_11200, dTTP/UTP pyrophosphatase (Q2LSD6; by sequence model)
- Thermoanaerobacter pseudethanolicus (strain ATCC 33223 / 39E) (Clostridium thermohydrosulfuricum): Teth39_1454, dTTP/UTP pyrophosphatase (B0KAE1; by sequence model)
- Thermoanaerobacter sp. (strain X514): Teth514_2136, dTTP/UTP pyrophosphatase (B0K437; by sequence model)
- Thermococcus gammatolerans (strain DSM 15229 / JCM 11827 / EJ3): TGAM_1933, dTTP/UTP pyrophosphatase (C5A216; by sequence model)
- Thermococcus kodakarensis (strain ATCC BAA-918 / JCM 12380 / KOD1) (Pyrococcus kodakaraensis (strain KOD1)): TK0954, dTTP/UTP pyrophosphatase (Q5JI98; by sequence model)
- Thermococcus onnurineus (strain NA1): TON_1078, dTTP/UTP pyrophosphatase (B6YWV3; by sequence model)
- Thermomicrobium roseum (strain ATCC 27502 / DSM 5159 / P-2): trd_0215, dTTP/UTP pyrophosphatase (B9KXM8; by sequence model)
- Thermosipho africanus (strain TCF52B): THA_448, dTTP/UTP pyrophosphatase (B7IFS5; by sequence model)
- Thermosipho melanesiensis (strain DSM 12029 / CIP 104789 / BI429): Tmel_0214, dTTP/UTP pyrophosphatase (A6LJI7; by sequence model)
- Thermotoga maritima (strain ATCC 43589 / DSM 3109 / JCM 10099 / NBRC 100826 / MSB8): TM_1556, dTTP/UTP pyrophosphatase (Q9X1P2; by sequence model)
- Thermotoga petrophila (strain ATCC BAA-488 / DSM 13995 / JCM 10881 / RKU-1): Tpet_1236, dTTP/UTP pyrophosphatase (A5IM27; by sequence model)
- Thermotoga sp. (strain RQ2): TRQ2_1219, dTTP/UTP pyrophosphatase (B1LB65; by sequence model)
- Thermus thermophilus (strain ATCC 27634 / DSM 579 / HB8): TTHA1188, dTTP/UTP pyrophosphatase (Q5SJ26; by sequence model)
- Thermus thermophilus (strain ATCC BAA-163 / DSM 7039 / HB27): TT_C0825, dTTP/UTP pyrophosphatase (Q72JE7; by sequence model)
- Thiobacillus denitrificans (strain ATCC 25259 / T1): Tbd_2438, dTTP/UTP pyrophosphatase (Q3SG65; by sequence model)
- Treponema denticola (strain ATCC 35405 / DSM 14222 / CIP 103919 / JCM 8153 / KCTC 15104): TDE_2348, dTTP/UTP pyrophosphatase (Q73K74; by sequence model)
- Vibrio cholerae serotype O1 (strain ATCC 39315 / El Tor Inaba N16961): VC_0418, dTTP/UTP pyrophosphatase (Q9KUU7; by sequence model)
- Vibrio parahaemolyticus serotype O3:K6 (strain RIMD 2210633): VP2688, dTTP/UTP pyrophosphatase (Q87LC4; by sequence model)
- Vibrio vulnificus (strain CMCP6): VV1_1452, dTTP/UTP pyrophosphatase (Q8DCG8; by sequence model)
- Vibrio vulnificus (strain YJ016): VV2931, dTTP/UTP pyrophosphatase (Q7MHE0; by sequence model)
- Wolbachia pipientis subsp. Culex pipiens (strain wPip): WP0036, dTTP/UTP pyrophosphatase (B3CL80; by sequence model)
- Wolbachia pipientis wMel: WD_0333, dTTP/UTP pyrophosphatase (Q73I47; by sequence model)
- Wolbachia sp. subsp. Brugia malayi (strain TRS): Wbm0192, dTTP/UTP pyrophosphatase (Q5GT91; by sequence model)
- Wolbachia sp. subsp. Drosophila simulans (strain wRi): WRi_004530, dTTP/UTP pyrophosphatase (C0R2U8; by sequence model)
- Xanthomonas campestris pv. campestris (strain 8004): XC_1506, dTTP/UTP pyrophosphatase (Q4UWJ9; by sequence model)
- Xanthomonas campestris pv. campestris (strain ATCC 33913 / DSM 3586 / NCPPB 528 / LMG 568 / P 25): XCC2610, dTTP/UTP pyrophosphatase (Q8P7K1; by sequence model)
- Xanthomonas citri pv. citri (strain 306): XAC2771, dTTP/UTP pyrophosphatase (Q8PIX4; by sequence model)
- Xanthomonas euvesicatoria pv. vesicatoria (strain 85-10) (Xanthomonas campestris pv. vesicatoria): XCV2928, dTTP/UTP pyrophosphatase (Q3BRF4; by sequence model)
- Xanthomonas oryzae pv. oryzae (strain KACC10331 / KXO85): XOO3316, dTTP/UTP pyrophosphatase (Q5GXK1; by sequence model)
- Xanthomonas oryzae pv. oryzae (strain MAFF 311018): XOO3131, dTTP/UTP pyrophosphatase (Q2P0P1; by sequence model)
- Yersinia pestis: YPO3668, dTTP/UTP pyrophosphatase (P58636; by sequence model)
- Yersinia pestis bv. Antiqua (strain Antiqua): YPA_3681, dTTP/UTP pyrophosphatase (Q1C1M9; by sequence model)
- Yersinia pestis bv. Antiqua (strain Nepal516): YPN_3503, dTTP/UTP pyrophosphatase (Q1CDV0; by sequence model)
- Yersinia pseudotuberculosis serotype I (strain IP32953): YPTB3562, dTTP/UTP pyrophosphatase (Q665F6; by sequence model)
- Zymomonas mobilis subsp. mobilis (strain ATCC 31821 / ZM4 / CP4): ZMO1013, dTTP/UTP pyrophosphatase (Q5NNS3; by sequence model)

Literature: PMID:16766526, PMID:24210219, PMID:4310599, PMID:12218018
